MNXR99341: Beta oxidation fatty acid

Reaction: NADH (MNXM10) + (6Z,9Z,12Z,15Z)-octadecatetraenoyl-CoA (MNXM1103967) + acetyl-CoA (MNXM1104266) + FADH2 (MNXM1105762) + 3 H(+) (MNXM1) = (8Z,11Z,14Z,17Z)-eicosatetraenoyl-CoA (MNXM1104574) + FAD (MNXM1364149) + CoA (MNXM727276) + NAD(+) (MNXM8) + H2O (WATER)
Mass and charge balanced.

The same reaction in each source database:
- BiGG FAOXC204184m (Beta oxidation fatty acid): Acetyl-CoA + Flavin adenine dinucleotide reduced + H+ + Nicotinamide adenine dinucleotide - reduced + Stearidonyl coenzyme A = Coenzyme A + Flavin adenine dinucleotide oxidized + H2O H2O + Nicotinamide adenine dinucleotide + Eicosatetranoyl coenzyme A
- VMH FAOXC204184m: Water + Nicotinamide adenine dinucleotide + Coenzyme A + Flavin adenine dinucleotide oxidized + eicosatetranoyl coenzyme A => h + Nicotinamide adenine dinucleotide - reduced + Acetyl-CoA + Flavin adenine dinucleotide reduced + stearidonyl coenzyme A
